SCH50911
Type: synthetic organic

Targets:
- GABAB1 [Gabbr1] (antagonist; pIC50 6.4; rat; PMID 7562513)
- GABAB receptor [Gabbr1|Gabbr2|Kctd8|Kctd12|Kctd16] (antagonist; pIC50 6.5; rat; PMID 7562513)
- GABAB receptor [GABBR1|GABBR2|KCTD8|KCTD12|KCTD16] (antagonist; pKi 5.5-6.0; human; PMID 11082110, 12663046)